A glycan

## Properties
  Mass: 853.8
  Composition: (Gal)2 (Glc)1 (GlcNAc)1 (LFuc)1

The glycan described above: Lacto-N-fucopentaose V
KEGG glycan G02016
Also called: (Gal)2 (Glc)1 (GlcNAc)1 (LFuc)1
